Pathway figure: HR pathway in PTEN-deficient EC cells
Paper: PARP Inhibitors in Endometrial Cancer: Current Status and Perspectives. Lucia Musacchio, et al. Cancer Manag Res. 2020;12:6123-6135. PMC7383016, F1
Automatic matches of the figure's words to Homo sapiens gene names (unchecked): EGF, EGFR, PTEN, MDM2, RAD50, MRE11, ATR, ATM, RAD51, BRCA1, BRCA2, BARD1, PALB2
Automatic matches of the figure's words to Mus musculus gene names (unchecked): Egf, Egfr, Pten, Mdm2, Rad50, Atr, Atm, Rad51, Brca1, Brca2, Bard1, Palb2, Dss1

Caption: Overview of the HR pathway in PTEN-deficient EC cells. When DSBs occur, ATM, ATR and CHK1/2 kinases phosphorylate BRCA1, that is stabilized by BARD1. BRCA2, whose correct conformation is maintained by DSS1 and PALB2, carries RAD51 to the site of DNA damage, where it forms nucleoprotein filaments and stabilizes DNA double strands. The EGFR activates PI3K/AKT pathway, that in turn inhibits p53. Conversely, PTEN inhibits the PI3K pathway and thus activates p53, that induces cell apoptosis and cycle arrest and increases the expression of the RAD51 and the MRN complex (RAD50, MRE11, NBS1), involved in the DSBs repair. Moreover, PTEN upregulates RAD51. Therefore, mutant PTEN inhibits p53 and RAD51 expression, thus impairing the HR system. Similarly, mutant p53 downregulates the MRN complex and RAD51 levels.
